Possible Homo sapiens genes, matched automatically to the figure's text: TLR4, NLRP3, IL1B

Caption: Mechanism of heat stress induced liver inflammation injury of broilers. Heat stress activates TLR4-NF-κB and NLRP3 signaling pathway, which induced the secretion of pro-inflammatory factors
Paper: Chronic heat stress promotes liver inflammation in broilers via enhancing NF-κB and NLRP3 signaling pathway. Yi-Lei Liu, et al. BMC Vet Res. 2022;18:289. PMC9308265, F8
Pathway figure: Chronic heat stress promotes liver inflammation in broilers via enhancing NFKB and NLRP3 signaling pathway
